Reaction catalysed:
- (R)-acetoin + NAD(+) = diacetyl + NADH + H(+)
Rhea reactions: (R)-acetoin + NAD(+) = diacetyl + NADH + H(+) (RHEA:22900)
Cofactors recorded on its proteins: Zn(2+) (1)

Swiss-Prot proteins (1 in 1 organisms):
- Saccharomyces cerevisiae (strain ATCC 204508 / S288c) (Baker's yeast): BDH2 (P39713)

This is EC 1.1.1.303, diacetyl reductase [(R)-acetoin forming].
Other names: (R)-acetoin dehydrogenase
Class: Oxidoreductases (EC 1.-.-.-) > Acting on the CH-OH group of donors (EC 1.1.-.-) > With NAD(+) or NADP(+) as acceptor (EC 1.1.1.-)
Comments:
- The reaction is catalyzed in the reverse direction.
- This activity is usually associated with butanediol dehydrogenase activity (EC 1.1.1.4 or EC 1.1.1.76).
- While the butanediol dehydrogenase activity is reversible, diacetyl reductase activity is irreversible.
- This enzyme has been reported in the yeast Saccharomyces cerevisiae.
- Different from EC 1.1.1.304.
- Formerly EC 1.1.1.5.
